Pathway figure: PACAP type I receptors couple through AC- or PLC-dependent signaling cascades to differentially regulate A7- and A3*-AChR function
Paper: Pituitary Adenylate Cyclase-Activating Polypeptide Activates a Phospholipase C-Dependent Signal Pathway in Chick Ciliary Ganglion Neurons that Selectively Inhibits α7-Containing Nicotinic Receptors. Desiree Pardi, et al. J Neurosci. 1999 Aug 1;19(15):6327-6337. PMC6782808, Fig. 8

Caption: PACAP type I receptors couple through AC- or PLC-dependent signaling cascades to differentially regulate α7- and α3*-AChR function. See Results for details.
